ATP synthase subunit a (MT-ATP6, UniProt P00846)

Organism: Homo sapiens

Transport:
Adenosine diphosphate [Mitochondrial Matrix] + Hydrogen Ion [Mitochondrial Outer Membrane] => Adenosine triphosphate [Mitochondrial Matrix] + Hydrogen Ion [Mitochondrial Matrix]